EC 5.3.4.1: protein disulfide-isomerase (BRENDA) (part 14 of 20)
Reaction: catalyses the rearrangement of -S-S- bonds in proteins

Subunits (continued):
- x * 53100, oxidized enzyme, calculated from amino acid sequence; Humicola insolens [Nakasako 2010]
- x * 53680, sequence calculation; Haemaphysalis longicornis [Liao 2007]
- x * 54000, ERP-57; Homo sapiens [Ayala Yanez 2010]
- x * 54300, calculation from nucleotide sequence; Aspergillus niger [Ngiam 1997]
- x * 54890, sequence calculation; Haemaphysalis longicornis [Liao 2007]
- x * 55000; Streptomyces sp. [Pandhare 2004]
- x * 55000, SDS-PAGE; Rattus norvegicus, Bos taurus, Amblyomma variegatum, Conus amadis, Homo sapiens, Mesocricetus auratus, Schistosoma japonicum [Safran 1991, Horiuchi 1989, Ado 2006, Knizetova 2006, Gowd 2007, Haefliger 2011, Laurindo 2012, Wang 2012, Soares Moretti 2017, Cao 2014, Perri 2015]
- x * 55000, SDS-PAGE, another band with MW 45000 represents a proteolytic degradation product; Gallus gallus [Brockway 1984]
- x * 55000, recombinant His-tagged enzyme, SDS-PAGE; Oldenlandia affinis [Gruber 2007]
- x * 55000, recombinant PDI, SDS-PAGE, x * 85000, recombinant GST-tagged PDI, SDS-PAGE; Plasmodium chabaudi [Novo 2009]
- x * 55114, calculation from nucleotide sequence; Rattus norvegicus [Gilbert 1998]
- x * 56400, calculated from amino acid sequence; Angiostrongylus cantonensis [Liu 2012]
- x * 57000, SDS-PAGE; Bos taurus, Rattus norvegicus, Angiostrongylus cantonensis [Hillson 1980, Freedman 1989b, Liu 2012]
- x * 57000, SDS-PAGE, immunoprecipitation; Homo sapiens [Markus 1999]
- x * 58000, recombinant ECaSt/PDI, SDS-PAGE; Homo sapiens [Lucero 1999]
- x * 58800, reduced enzyme, small-angle X-ray scattering; Humicola insolens [Nakasako 2010]
- x * 58900, SDS-PAGE under reducing conditions, other bands with MW 53800 and 55200 represent proteolytic degradation products of the 58900 MW protein; Rattus norvegicus [Kaetzel 1987]
- x * 60000 and x * 63000, SDS-PAGE; Glycine max [Kamauchi 2008]
- x * 60000, isoform PDIL1Aalpha, SDS-PAGE; Triticum aestivum [Kimura 2015]
- x * 60000, isoform PDIL1B, SDS-PAGE; Triticum aestivum [Kimura 2015]
- x * 61200, SDS-PAGE under reducing conditions; Homo sapiens [Kaetzel 1987]
- x * 62000, SDS-PAGE; Homo sapiens [Chen 1995]
- x * 65000, SDS-PAGE; Mus musculus, Arabidopsis thaliana [Sobierajska 2014, Yuen 2017]
- x * 65000, recombinant mature PDILT without signal sequence, SDS-PAGE; Mus musculus [van Lith 2005]
- x * 66400, oxidized enzyme, small-angle X-ray scattering; Humicola insolens [Nakasako 2010]
- x * 69000, isoform PDIL3A, SDS-PAGE; Triticum aestivum [Kimura 2015]
- x * 70000, isoform PDIL2, SDS-PAGE; Triticum aestivum [Kimura 2015]
- x * 72000, SDS-PAGE; Glycine max [Kamauchi 2008]
- x * 75000-80000, SDS-PAGE; Arabidopsis thaliana [Cho 2011]
- dimer; Bos taurus, Pyrococcus furiosus, Drosophila melanogaster [Mizunaga 1990, Pedone 2004, Barnewitz 2004]
- dimer (2 * 22000, DsbA, SDS-PAGE, 2 * 25000, DsbC, SDS-PAGE); Pseudomonas aeruginosa [Urban 2001]
- dimer (2 * 55000, SDS-PAGE); Ricinus communis [Coughlan 1996]
- dimer (2 * 55000, about, sequence calculation, 2 * 52000, analytical ultrafiltration); Rattus norvegicus [Solovyov 2004]
- dimer (2 * 57000, SDS-PAGE); Bos taurus [Kajino 1998]
- dimer (2 * 57000, SDS-PAGE under reducing and nonreducing conditions, association between subunits is noncovalent); Bos taurus [Hillson 1984, Lambert 1983, Lambert 1982]
- dimer (2 * 60000, SDS-PAGE); Humicola insolens, Chlamydomonas reinhardtii [Sugiyama 1993, Kaska 1990, Kajino 1998]
- dimer (2 * 63000, SDS-PAGE); Glycine max [Kainuma 1995]
- dimer (2 * 70000, SDS-PAGE); Saccharomyces cerevisiae [Mizunaga 1990]
- dimer (DsbC contains an N-terminal dimerization domain followed by a linker helix both involved in protein dimerization, the linker helix helps separate the C-terminal catalytic domains); Escherichia coli [Banaszak 2004]
- dimer (DsbC dimerizes to form a protein binding site flanked by two catalytic thioredoxin domains); Escherichia coli [Wilkinson 2004]
- dimer (DsbG is a homodimer with an N-terminal dimerization domain on each subunit, crystal structure); Escherichia coli [Heras 2004]
- dimer (V-shaped homodimeric modular structures of the dimerization domains and dimer interface of DsbC and DsbG, the dimerization domains fold independently of the catalytic portions of the full-length molecules, overview, each dimeric molecule contains two separate C-terminal thioredoxin-fold domains, joined by hinged helical stalks to a single N-terminal dimerization domain formed from the N-terminal 67 residues of each monomer); Escherichia coli [Yeh 2007]
- dimer (and monomer. 2 * 62000, gel filtration, 2 * 56000, calculated); Oldenlandia affinis [Gruber 2009]
- dimer (crystallization data); Saccharomyces cerevisiae [Tian 2008]
- homotetramer (4 * 72397, PDIL2-3, calculated from amino acid sequence); Oryza sativa [Onda 2011]
- monomer (1 * 21100, estimated from amino acid sequence); Escherichia coli [Yang 2011]
- monomer (1 * 56300, calculated from amino acid sequence); Homo sapiens [Winter 2011]
- monomer (1 * 57700, analytical ultracentrifugation); Homo sapiens [Winter 2011]
- monomer (1 * 64000, analytical ultracentrifugation); Homo sapiens [Li 2005]
- monomer (and dimer. 1 * 62000, gel filtration, 1 * 56000, calculated); Oldenlandia affinis [Gruber 2009]
- monomer (predominantly, isozyme PDI-22, SDS-PAGE and gel filtration); Plasmodium falciparum [Mouray 2007]
- More PDI is a multifunctional enzyme that acts as beta subunit in prolyl 4-hydroxylases and as a subunit in the microsomal triglyceride transfer protein; Homo sapiens [Koivunen 1999]
- multimer (x * 52000 + x * ?, SDS-PAGE); Arabidopsis thaliana [Lu 2008a]
- oligomer (x * 62000, gel filtration, x * 56000, calculated); Oldenlandia affinis [Gruber 2009]
- trimer (small angle X-ray scattering); Proteus mirabilis [Furlong 2019]

Molecular weight:
- Zn2+ induces formation of larger enzyme aggregates with MW up to 600 kDa and above; Rattus norvegicus [Solovyov 2004]
- 100000 Da (gel filtration); Ricinus communis [Coughlan 1996]
- 107000 Da (analytical ultrafiltration); Rattus norvegicus [Solovyov 2004]
- 107000 Da (gel filtration); Bos taurus [Hillson 1984, Lambert 1983, Lambert 1982]
- 108000 Da (gel filtration); Triticum aestivum, Rattus norvegicus [De Azevedo 1984, Solovyov 2004]
- 110000 Da (gel filtration); Rattus norvegicus, Bos taurus [Freedman 1989b]
- 114800 Da (gel filtration); Rattus norvegicus [Safran 1991]
- 116000 Da (gel filtration, the C-terminal fragment comprising residues 441-491 contributes to the anomalous molecular mass determination by gel filtration); Homo sapiens [Li 2005]
- 120000 Da (gel filtration); Humicola insolens, Glycine max, Chlamydomonas reinhardtii [Sugiyama 1993, Kainuma 1995, Kaska 1990, Kajino 1998]
- 122000 Da (gel filtration); Oldenlandia affinis [Gruber 2009]
- 12650 Da (gPDI-3, deduced from nucleotide sequence); Giardia intestinalis [Knodler 1999]
- 130000-300000 Da (GmPDIL-3a-GmPDIL-3b protein complexes); Glycine max [Iwasaki 2009]
- 140000 Da (gel filtration); Gallus gallus, Saccharomyces cerevisiae [Brockway 1984, Mizunaga 1990]
- 15000 Da (x * 15000, isozyme pdi-15, SDS-PAGE); Leishmania amazonensis [Hong 2007]
- 17770 Da (MALDI mass spectrometry); Homo sapiens [Alanen 2003]
- 208000 Da (PDIL2-3, gel filtration); Oryza sativa [Onda 2011]
- 21100 Da (1 * 21100, estimated from amino acid sequence); Escherichia coli [Yang 2011]
- 21100 Da (gel filtration); Escherichia coli [Wunderlich 1993]
- 22000 Da (2 * 22000, DsbA, SDS-PAGE, 2 * 25000, DsbC, SDS-PAGE); Pseudomonas aeruginosa [Urban 2001]
- 220000 Da (PAGE); Arabidopsis thaliana [Lu 2008a]
- 25000 Da (2 * 22000, DsbA, SDS-PAGE, 2 * 25000, DsbC, SDS-PAGE); Pseudomonas aeruginosa [Urban 2001]
- 25850 Da (gPDI-1, deduced from nucleotide sequence); Giardia intestinalis [Knodler 1999]
- 25910 Da (x * 25910, calculation from nucleotide sequence); Dickeya chrysanthemi [Shevchik 1994]
- 26032 Da (x * 26032, calculated from sequence); Saccharolobus solfataricus [Pedone 2006]
- 27100 Da (gel filtration, electrospray mass spectrometry); Saccharolobus solfataricus [Pedone 2006]
- 27300 Da (x * 27300, calculated from amino acid sequence); Chlamydomonas reinhardtii [Filonova 2013]
- 27700 Da (x * 27700, ERp27, SDS-PAGE); Homo sapiens [Alanen 2006]
- 30000 Da (x * 30000, His6-tagged enzyme, SDS-PAGE); Chlamydomonas reinhardtii [Filonova 2013]
- 326000 Da (gel filtration, in presence of 1 mM Zn2+); Rattus norvegicus [Solovyov 2004]
- 39490 Da (x * 39490, sequece calculation); Schizosaccharomyces pombe [Kim 2006]
- 40000 Da (x * 40000, isozyme pdi-40, SDS-PAGE); Leishmania amazonensis [Hong 2007]
- 45000 Da (x * 45000, recombinant PDI-1, SDS-PAGE, x * 80000, recombinant PDI-2, SDS-PAGE); Trypanosoma brucei [Rubotham 2005]
- 47000 Da (x * 47000, isozyme pdi-47, SDS-PAGE); Leishmania amazonensis [Hong 2007]
- 47850 Da (x * 47850, sequence calculation); Haemaphysalis longicornis [Liao 2007]
- 48074 Da (x * 48074, PDI-P5, sequence calculation, x * 56859, PDIA3, sequence calculation); Sus scrofa [Akama 2010]
- 50430 Da (deduced from nucleotide sequence); Giardia intestinalis [Knodler 1999]
- 50430 Da (gPDI-2, deduced from nucleotide sequence); Giardia intestinalis [Knodler 1999]
- 52000 Da (2 * 55000, about, sequence calculation, 2 * 52000, analytical ultrafiltration); Rattus norvegicus [Solovyov 2004]
- 52000 Da (x * 52000 + x * ?, SDS-PAGE); Arabidopsis thaliana [Lu 2008a]
- 52000 Da (x * 52000, isozyme pdi-52, SDS-PAGE); Leishmania amazonensis [Hong 2007]
- 52000 Da (x * 52000, native enzyme, SDS-PAGE, x * 55000, recombinant His-tagged enzyme, SDS-PAGE); Neospora caninum [Mueller 2008]
- 53000 Da (x * 53000, SDS-PAGE); Rattus norvegicus [Hiroi 2006]
- 53100 Da (x * 53100, oxidized enzyme, calculated from amino acid sequence); Humicola insolens [Nakasako 2010]
- 53680 Da (x * 53680, sequence calculation); Haemaphysalis longicornis [Liao 2007]
- 54000 Da (x * 54000, ERP-57); Homo sapiens [Ayala Yanez 2010]
- 54300 Da (x * 54300, calculation from nucleotide sequence); Aspergillus niger [Ngiam 1997]
- 54890 Da (x * 54890, sequence calculation); Haemaphysalis longicornis [Liao 2007]
- 55000 Da (2 * 55000, SDS-PAGE); Ricinus communis [Coughlan 1996]
- 55000 Da (2 * 55000, about, sequence calculation, 2 * 52000, analytical ultrafiltration); Rattus norvegicus [Solovyov 2004]
- 55000 Da (x * 52000, native enzyme, SDS-PAGE, x * 55000, recombinant His-tagged enzyme, SDS-PAGE); Neospora caninum [Mueller 2008]
- 55000 Da (x * 55000); Streptomyces sp. [Pandhare 2004]
- 55000 Da (x * 55000, SDS-PAGE); Rattus norvegicus, Bos taurus, Amblyomma variegatum, Conus amadis, Homo sapiens, Mesocricetus auratus [Safran 1991, Horiuchi 1989, Ado 2006, Knizetova 2006, Gowd 2007, Haefliger 2011, Laurindo 2012, Wang 2012]
- 55000 Da (x * 55000, SDS-PAGE, another band with MW 45000 represents a proteolytic degradation product); Gallus gallus [Brockway 1984]
- 55000 Da (x * 55000, recombinant His-tagged enzyme, SDS-PAGE); Oldenlandia affinis [Gruber 2007]
- 55000 Da (x * 55000, recombinant PDI, SDS-PAGE, x * 85000, recombinant GST-tagged PDI, SDS-PAGE); Plasmodium chabaudi [Novo 2009]
- 55114 Da (x * 55114, calculation from nucleotide sequence); Rattus norvegicus [Gilbert 1998]
- 56000 Da (and dimer. 1 * 62000, gel filtration, 1 * 56000, calculated); Oldenlandia affinis [Gruber 2009]
- 56000 Da (and monomer. 2 * 62000, gel filtration, 2 * 56000, calculated); Oldenlandia affinis [Gruber 2009]
- 56000 Da (x * 62000, gel filtration, x * 56000, calculated); Oldenlandia affinis [Gruber 2009]
- 56300 Da (1 * 56300, calculated from amino acid sequence); Homo sapiens [Winter 2011]
- 56400 Da (x * 56400, calculated from amino acid sequence); Angiostrongylus cantonensis [Liu 2012]
- 56859 Da (x * 48074, PDI-P5, sequence calculation, x * 56859, PDIA3, sequence calculation); Sus scrofa [Akama 2010]
- 57000 Da (2 * 57000, SDS-PAGE); Bos taurus [Kajino 1998]
- 57000 Da (2 * 57000, SDS-PAGE under reducing and nonreducing conditions, association between subunits is noncovalent); Bos taurus [Hillson 1984, Lambert 1983, Lambert 1982]
- 57000 Da (x * 57000, SDS-PAGE); Bos taurus, Rattus norvegicus, Angiostrongylus cantonensis [Hillson 1980, Freedman 1989b, Liu 2012]
- 57000 Da (x * 57000, SDS-PAGE, immunoprecipitation); Homo sapiens [Markus 1999]
- 57700 Da (1 * 57700, analytical ultracentrifugation); Homo sapiens [Winter 2011]
- 58000 Da (SDS-PAGE, immunoblot); Homo sapiens [Mayumi 2000]
- 58000 Da (x * 58000, recombinant ECaSt/PDI, SDS-PAGE); Homo sapiens [Lucero 1999]
- 58800 Da (x * 58800, reduced enzyme, small-angle X-ray scattering); Humicola insolens [Nakasako 2010]
- 58900 Da (x * 58900, SDS-PAGE under reducing conditions, other bands with MW 53800 and 55200 represent proteolytic degradation products of the 58900 MW protein); Rattus norvegicus [Kaetzel 1987]
- 60000 Da (2 * 60000, SDS-PAGE); Humicola insolens, Chlamydomonas reinhardtii [Sugiyama 1993, Kaska 1990, Kajino 1998]
- 60000 Da (x * 60000 and x * 63000, SDS-PAGE); Glycine max [Kamauchi 2008]
- 61200 Da (x * 61200, SDS-PAGE under reducing conditions); Homo sapiens [Kaetzel 1987]
- 62000 Da (gel filtration); Oldenlandia affinis [Gruber 2009]
- 62000 Da (x * 62000, SDS-PAGE); Homo sapiens [Chen 1995]
- 63000 Da (2 * 63000, SDS-PAGE); Glycine max [Kainuma 1995]
- 63000 Da (x * 60000 and x * 63000, SDS-PAGE); Glycine max [Kamauchi 2008]
- 64000 Da (1 * 64000, analytical ultracentrifugation); Homo sapiens [Li 2005]
- 65000 Da (x * 65000, SDS-PAGE); Mus musculus [Sobierajska 2014]
- 65000 Da (x * 65000, recombinant mature PDILT without signal sequence, SDS-PAGE); Mus musculus [van Lith 2005]
- 66400 Da (x * 66400, oxidized enzyme, small-angle X-ray scattering); Humicola insolens [Nakasako 2010]
- 69000 Da (light scattering); Homo sapiens [Li 2005]
- 70000 Da (2 * 70000, SDS-PAGE); Saccharomyces cerevisiae [Mizunaga 1990]
- 72000 Da (x * 72000, SDS-PAGE); Glycine max [Kamauchi 2008]
- 72397 Da (4 * 72397, PDIL2-3, calculated from amino acid sequence); Oryza sativa [Onda 2011]
- 80000 Da (x * 45000, recombinant PDI-1, SDS-PAGE, x * 80000, recombinant PDI-2, SDS-PAGE); Trypanosoma brucei [Rubotham 2005]
- 85000 Da (x * 55000, recombinant PDI, SDS-PAGE, x * 85000, recombinant GST-tagged PDI, SDS-PAGE); Plasmodium chabaudi [Novo 2009]

References:
[Kaetzel 1987] Kaetzel, C.S.; Rao, C.K.; Lamm, M.E. Protein disulphide-isomerase from human placenta and rat liver (1987), Biochem. J., 241, 39-47.
[Hillson 1984] Hillson, D.A.; Lambert, N.; Freedman, R.B. Formation and isomerization of disulfide bonds in proteins: protein disulfide-isomerase (1984), Methods Enzymol., 107, 281-294.
[De Azevedo 1984] De Azevedo, G.M.V.; Brockway, B.E.; Freedman, R.B.; Greenwell, P.; Roden, L.T. Protein disulphide-isomerase of mature and developing wheat (1984), Biochem. Soc. Trans., 12, 1043.
[Brockway 1984] Brockway, B.E.; Freedman, R.B. Protein disulphide-isomerase of chick-embryo tendon (1984), Biochem. J., 219, 51-59.
[Lambert 1983] Lambert, N.; Freedman, R.B. Structural properties of homogeneous protein disulphide-isomerase from bovine liver purified by a rapid high-yielding procedure (1983), Biochem. J., 213, 225-234.
[Lambert 1982] Lambert, N.; Freedman, R.B. Modified procedure for rapid purification of protein disulphide-isomerase from bovine liver (1982), Biochem. Soc. Trans., 10, 113-114.
[Hillson 1980] Hillson, D.A.; Freedman, R.B. Resolution of protein disulphide-isomerase and glutathione-insulin transhydrogenase activities by covalent chromatography (1980), Biochem. J., 191, 373-388.
[Chen 1995] Chen, K.; Detwiler, T.C.; Essex, D.W. Characterization of protein disulfide isomerase released from activated platelets (1995), Br. J. Haematol., 90, 425-431.
[Coughlan 1996] Coughlan, S.J.; Hastings, C.; Winfrey, R.J. Molecular characterization of plant endoplasmic reticulum. Identification of protein disulfide-isomerase as the major reticuloplasmin (1996), Eur. J. Biochem., 235, 215-224.
[Sugiyama 1993] Sugiyama, H.; Idekoba, C.; Kajino, T.; Hoshino, F.; Asami, O.; Yamada, Y.; Udaka, S. Purification of protein disulfide isomerase from a thermophilic fungus (1993), Biosci. Biotechnol. Biochem., 57, 1704-1707.
[Ngiam 1997] Ngiam, C.; Jeenes, D.J.; Archer, D.B. Isolation and characterisation of a gene encoding protein disulphide isomerase, pdiA, from Aspergillus niger (1997), Curr. Genet., 31, 133-138.
[Freedman 1989b] Freedman, R.B.; Bulleid, N.J.; Hawkins, H.C.; Paver, J.L. Role of protein disulphide-isomerase in the expression of native proteins (1989), Biochem. Soc. Symp., 55, 167-192.
[Kainuma 1995] Kainuma, K.; Ookura, T.; Kawamura, Y. Purification and characterization of protein disulfide isomerase from soybean (1995), J. Biochem., 117, 208-215.
[Kaska 1990] Kaska, D.D.; Kivirikko, K.I.; Myllylä, R. Purification and characterization of protein disulfide-isomerase from the unicellular green alga Chlamydomonas reinhardii (1990), Biochem. J., 268, 63-68.
[Safran 1991] Safran, M.; Leonard, J.L. Characterization of a N-bromoacetyl-L-thyroxine affinity-labeled 55-kilodalton protein as protein disulfide isomerase in cultured glial cells (1991), Endocrinology, 129, 2011-2016.
[Gilbert 1998] Gilbert, H.F. Protein disulfide isomerase (1998), Methods Enzymol., 290, 26-50.
[Kajino 1998] Kajino, T.; Miyazaki, C.; Asami, O.; Hirai, M.; Yamada, Y.; Udaka, S. Thermophilic fungal protein disulfide isomerase (1998), Methods Enzymol., 290, 50-59.
[Wunderlich 1993] Wunderlich, M.; Jaenicke, R.; Glockshuber, R. The redox properties of protein disulfide isomerase (DsbA) of Escherichia coli results from a tense conformation of its oxidized form (1993), J. Mol. Biol., 233, 559-566.
[Mizunaga 1990] Mizunaga, T.; Katakura, Y.; Miura, T.; Maruyama, Y. Purification and characterization of yeast protein disulfide isomerase (1990), J. Biochem., 108, 846-851.
[Shevchik 1994] Shevchik, V.E.; Condemine, G.; Robert-Baudouy, J. Characterization of DsbC, a periplasmic protein of Erwinia chrysantemi and Escherichia coli with disulfide isomerase activity (1994), EMBO J., 13, 2007-2012.
[Horiuchi 1989] Horiuchi, R.; Yamauchi, K.; Hayashi, H.; Koya, S.; Takeuchi, Y.; Kato, K.; Kobayashi, M.; Takikawa, H. Purification and characterization of 55-kDa protein with 3,5,3'-triiodo-L-thyronine-binding activity and protein disulfide-isomerase activity from beef liver membrane (1989), Eur. J. Biochem., 183, 529-538.
[Mayumi 2000] Mayumi, S.; Azuma, A.; Kobayashi, H.; Sodeoka, M.; Yano, K.; Sugimoto, S.; Endo, Y.; Hashimoto, Y. Identification of protein disulfide isomerase as a phorbol ester-binding protein (2000), Biol. Pharm. Bull., 23, 1111-1113.
[Koivunen 1999] Koivunen, P.; Pirneskoski, A.; Karvonen, P.; Ljung, J.; Helaakoski, T.; Notbohm, H.; Kivirikko, K.I. The acidic C-terminal domain of protein disulfide isomerase is not critical for the enzyme subunit function or for the chaperone or disulfide isomerase activities of the polypeptide (1999), EMBO J., 18, 65-74.
[Markus 1999] Markus, M.; Benezra, R. Two isoforms of protein disulfide isomerase alter the dimerization status of E2A proteins by a redox mechanism (1999), J. Biol. Chem., 274, 1040-1049.
[Knodler 1999] Knodler, L.A.; Noiva, R.; Mehta, K.; McCaffery, J.M.; Aley, S.B.; Svard, S.G.; Nystul, T.G.; Reiner, D.S.; Silberman, J.D.; Gillin, F.D. Novel protein-disulfide isomerases from the early-diverging protist Giardia lamblia (1999), J. Biol. Chem., 274, 29805-29811.
[Lucero 1999] Lucero, H.A.; Kaminer, B. The role of calcium on the activity of ERcalcistorin/protein-disulfide isomerase and the significance of the C-terminal and its calcium binding. A comparison with mammalian protein-disulfide isomerase (1999), J. Biol. Chem., 274, 3243-3251.
[Alanen 2003] Alanen, H.I.; Williamson, R.A.; Howard, M.J.; Lappi, A.K.; Jaentti, H.P.; Rautio, S.M.; Kellokumpu, S.; Ruddock, L.W. Functional characterization of ERp18, a new endoplasmic reticulum-located thioredoxin superfamily member (2003), J. Biol. Chem., 278, 28912-28920.
[Banaszak 2004] Banaszak, K.; Mechin, I.; Frost, G.; Rypniewski, W. Structure of the reduced disulfide-bond isomerase DsbC from Escherichia coli (2004), Acta Crystallogr. Sect. D, 60, 1747-1752.
[Wilkinson 2004] Wilkinson, B.; Gilbert, H.F. Protein disulfide isomerase (2004), Biochim. Biophys. Acta, 1699, 35-44.
[Pedone 2004] Pedone, E.; Ren, B.; Ladenstein, R.; Rossi, M.; Bartolucci, S. Functional properties of the protein disulfide oxidoreductase from the archaeon Pyrococcus furiosus: a member of a novel protein family related to protein disulfide-isomerase (2004), Eur. J. Biochem., 271, 3437-3448.
[Urban 2001] Urban, A.; Leipelt, M.; Eggert, T.; Jaeger, K.E. DsbA and DsbC affect extracellular enzyme formation in Pseudomonas aeruginosa (2001), J. Bacteriol., 183, 587-596.
[Barnewitz 2004] Barnewitz, K.; Guo, C.; Sevvana, M.; Ma, Q.; Sheldrick, G.M.; S๖ling, H.D.; Ferrari, D.M. Mapping of a substrate binding site in the protein disulfide isomerase-related chaperone Wind based on protein function and crystal structure (2004), J. Biol. Chem., 279, 39829-39837.
[Rubotham 2005] Rubotham, J.; Woods, K.; Garcia-Salcedo, J.A.; Pays, E.; Nolan, D.P. Characterization of two protein disulfide isomerases from the endocytic pathway of bloodstream forms of Trypanosoma brucei (2005), J. Biol. Chem., 280, 10410-10418.
[van Lith 2005] van Lith, M.; Hartigan, N.; Hatch, J.; Benham, A.M. PDILT, a divergent testis-specific protein disulfide isomerase with a non-classical SXXC motif that engages in disulfide-dependent interactions in the endoplasmic reticulum (2005), J. Biol. Chem., 280, 1376-1383.
[Li 2005] Li, S.J.; Hong, X.G.; Shi, Y.Y.; Li, H.; Wang, C.C. Annular arrangement and collaborative actions of four domains of protein disulfide isomerase - A small angle X-ray scattering study in solution (2005), J. Biol. Chem., 281, 6581-6588.
[Heras 2004] Heras, B.; Edeling, M.A.; Schirra, H.J.; Raina, S.; Martin, J.L. Crystal structures of the DsbG disulfide isomerase reveal an unstable disulfide (2004), Proc. Natl. Acad. Sci. USA, 101, 8876-8881.
[Solovyov 2004] Solovyov, A.; Gilbert, H.F. Zinc-dependent dimerization of the folding catalyst, protein disulfide isomerase (2004), Protein Sci., 13, 1902-1907.
[Pandhare 2004] Pandhare, J.; Deshpande, V. Both chaperone and isomerase functions of protein disulfide isomerase are essential for acceleration of the oxidative refolding and reactivation of dimeric alkaline protease inhibitor (2004), Protein Sci., 13, 2493-2501.
[Yeh 2007] Yeh, S.M.; Koon, N.; Squire, C.; Metcalf, P. Structures of the dimerization domains of the Escherichia coli disulfide-bond isomerase enzymes DsbC and DsbG (2007), Acta Crystallogr. Sect. D, 63, 465-471.
[Ado 2006] Ado, K.; Takeda, N.; Kikuchi, M.; Taniguchi, Y. The pressure effect on the structure and functions of protein disulfide isomerase (2006), Biochim. Biophys. Acta, 1764, 586-592.
[Mouray 2007] Mouray, E.; Moutiez, M.; Girault, S.; Sergheraert, C.; Florent, I.; Grellier, P. Biochemical properties and cellular localization of Plasmodium falciparum protein disulfide isomerase (2007), Biochimie, 89, 337-346.
[Hiroi 2006] Hiroi, T.; Okada, K.; Imaoka, S.; Osada, M.; Funae, Y. Bisphenol A binds to protein disulfide isomerase and inhibits its enzymatic and hormone-binding activities (2006), Endocrinology, 147, 2773-2780.
[Mueller 2008] Mueller, J.; Naguleswaran, A.; Mueller, N.; Hemphill, A. Neospora caninum: Functional inhibition of protein disulfide isomerase by the broad-spectrum anti-parasitic drug nitazoxanide and other thiazolides (2008), Exp. Parasitol., 118, 80-88.
[Pedone 2006] Pedone, E.; Limauro, D.; D'Alterio, R.; Rossi, M.; Bartolucci, S. Characterization of a multifunctional protein disulfide oxidoreductase from Sulfolobus solfataricus (2006), FEBS J., 273, 5407-5420.
[Knizetova 2006] Knizetova, P.; Vancova, I.; Kocakova, P.; Slovak, M.; Proost, P.; Kopacek, J. New member of the protein disulfide isomerase (PDI) family identified in Amblyomma variegatum tick (2006), Insect Biochem. Mol. Biol., 36, 943-953.
[Liao 2007] Liao, M.; Hatta, T.; Umemiya, R.; Huang, P.; Jia, H.; Gong, H.; Zhou, J.; Nishikawa, Y.; Xuan, X.; Fujisaki, K. Identification of three protein disulfide isomerase members from Haemaphysalis longicornis tick (2007), Insect Biochem. Mol. Biol., 37, 641-654.
[Alanen 2006] Alanen, H.I.; Williamson, R.A.; Howard, M.J.; Hatahet, F.S.; Salo, K.E.; Kauppila, A.; Kellokumpu, S.; Ruddock, L.W. ERp27, a new non-catalytic endoplasmic reticulum-located human protein disulfide isomerase family member, interacts with ERp57 (2006), J. Biol. Chem., 281, 33727-33738.
[Gruber 2007] Gruber, C.W.; Cemazar, M.; Clark, R.J.; Horibe, T.; Renda, R.F.; Anderson, M.A.; Craik, D.J. A novel plant protein-disulfide isomerase involved in the oxidative folding of cystine knot defense proteins (2007), J. Biol. Chem., 282, 20435-20446.
[Kim 2006] Kim, S.J.; Choi, Y.S.; Kim, H.G.; Park, E.H.; Lim, C.J. Cloning, characterization and regulation of a protein disulfide isomerase from the fission yeast Schizosaccharomyces pombe (2006), Mol. Biol. Rep., 33, 187-196.
[Gowd 2007] Gowd, K.H.; Krishnan, K.S.; Balaram, P. Identification of Conus amadis disulfide isomerase: minimum sequence length of peptide fragments necessary for protein annotation (2007), Mol. Biosyst., 3, 554-566.
[Hong 2007] Hong, B.X.; Soong, L. Identification and enzymatic activities of four protein disulfide isomerase (PDI) isoforms of Leishmania amazonensis (2007), Parasitol. Res., 102, 437-446.
[Lu 2008a] Lu, D.; Christopher, D.A. The effect of irradiance and redox-modifying reagents on the 52 kDa protein disulfide isomerase of Arabidopsis chloroplasts (2008), Biol. Plant., 52, 42-48.
[Gruber 2009] Gruber, C.W.; Cemazar, M.; Mechler, A.; Martin, L.L.; Craik, D.J. Biochemical and biophysical characterization of a novel plant protein disulfide isomerase (2009), Biopolymers, 92, 35-43.
[Kamauchi 2008] Kamauchi, S.; Wadahama, H.; Iwasaki, K.; Nakamoto, Y.; Nishizawa, K.; Ishimoto, M.; Kawada, T.; Urade, R. Molecular cloning and characterization of two soybean protein disulfide isomerases as molecular chaperones for seed storage proteins (2008), FEBS J., 275, 2644-2658.
[Tian 2008] Tian, G.; Kober, F.X.; Lewandrowski, U.; Sickmann, A.; Lennarz, W.J.; Schindelin, H. The catalytic activity of protein-disulfide isomerase requires a conformationally flexible molecule (2008), J. Biol. Chem., 283, 33630-33640.
[Akama 2010] Akama, K.; Horikoshi, T.; Sugiyama, A.; Nakahata, S.; Akitsu, A.; Niwa, N.; Intoh, A.; Kakui, Y.; Sugaya, M.; Takei, K.; Imaizumi, N.; Sato, T.; Matsumoto, R.; Iwahashi, H.; Kashiwabara, S.; Baba, T.; Nakamura, M.; Toda, T. Protein disulfide isomerase-P5, down-regulated in the final stage of boar epididymal sperm maturation, catalyzes disulfide formation to inhibit protein function in oxidative refolding of reduced denatured lysozyme (2010), Biochim. Biophys. Acta, 1804, 1272-1284.
[Ayala Yanez 2010] Ayala Yanez, R.; Conn, P.M. Protein disulfide isomerase chaperone ERP-57 decreases plasma membrane expression of the human GnRH receptor (2010), Cell Biochem. Funct., 28, 66-73.
[Iwasaki 2009] Iwasaki, K.; Kamauchi, S.; Wadahama, H.; Ishimoto, M.; Kawada, T.; Urade, R. Molecular cloning and characterization of soybean protein disulfide isomerase family proteins with nonclassic active center motifs (2009), FEBS J., 276, 4130-4141.
[Novo 2009] Novo, C.; Martins, T.M.; Prata, S.; Lopes, A.; Armada, A. Gene sequencing, modelling and immunolocalization of the protein disulfide isomerase from Plasmodium chabaudi (2009), Int. J. Biol. Macromol., 45, 399-406.
[Nakasako 2010] Nakasako, M.; Maeno, A.; Kurimoto, E.; Harada, T.; Yamaguchi, Y.; Oka, T.; Takayama, Y.; Iwata, A.; Kato, K. Redox-dependent domain rearrangement of protein disulfide isomerase from a thermophilic fungus (2010), Biochemistry, 49, 6953-6962.
[Haefliger 2011] Haefliger, S.; Klebig, C.; Schaubitzer, K.; Schardt, J.; Timchenko, N.; Mueller, B.U.; Pabst, T. Protein disulfide isomerase blocks CEBPA translation and is up-regulated during the unfolded protein response in AML (2011), Blood, 117, 5931-5940.
[Onda 2011] Onda, Y.; Nagamine, A.; Sakurai, M.; Kumamaru, T.; Ogawa, M.; Kawagoe, Y. Distinct roles of protein disulfide isomerase and P5 sulfhydryl oxidoreductases in multiple pathways for oxidation of structurally diverse storage proteins in rice (2011), Plant Cell, 23, 210-223.
[Yang 2011] Yang, J.; Yang, C.; Qiao, C. Overexpression of protein disulfide isomerase DsbA enhanced detoxification of organophosphates and enhanced detectability in the environment following degradation of pesticide residues (2011), World J. Microbiol. Biotechnol., 27, 785-790.
[Laurindo 2012] Laurindo, F.R.; Pescatore, L.A.; Fernandes, D.d.e..C. Protein disulfide isomerase in redox cell signaling and homeostasis (2012), Free Radic. Biol. Med., 52, 1954-1969.
[Sobierajska 2014] Sobierajska, K.; Skurzynski, S.; Stasiak, M.; Kryczka, J.; Cierniewski, C.S.; Swiatkowska, M. Protein disulfide isomerase directly interacts with beta-actin Cys374 and regulates cytoskeleton reorganization (2014), J. Biol. Chem., 289, 5758-5773.
[Cho 2011] Cho, E.J.; Yuen, C.Y.; Kang, B.H.; Ondzighi, C.A.; Staehelin, L.A.; Christopher, D.A. Protein disulfide isomerase-2 of Arabidopsis mediates protein folding and localizes to both the secretory pathway and nucleus, where it interacts with maternal effect embryo arrest factor (2011), Mol. Cells, 32, 459-475.
[Filonova 2013] Filonova, A.; Haemsch, P.; Gebauer, C.; Weisheit, W.; Wagner, V. Protein disulfide isomerase 2 of Chlamydomonas reinhardtii is involved in circadian rhythm regulation (2013), Mol. Plant, 6, 1503-1517.
[Liu 2012] Liu, Q.; Yang, X.; Zhang, M.; Wang, L.; Liu, J.; Chen, J.; He, A.; Li, Z.; Wu, Z.; Zhan, X. Molecular characterization and immunolocalization of a protein disulfide isomerase from Angiostrongylus cantonensis (2012), Parasitol. Res., 110, 2501-2507.
[Wang 2012] Wang, S.B.; Shi, Q.; Xu, Y.; Xie, W.L.; Zhang, J.; Tian, C.; Guo, Y.; Wang, K.; Zhang, B.Y.; Chen, C.; Gao, C.; Dong, X.P. Protein disulfide isomerase regulates endoplasmic reticulum stress and the apoptotic process during prion infection and PrP mutant-induced cytotoxicity (2012), PLoS ONE, 7, e38221.
[Winter 2011] Winter, J.; Gleiter, S.; Klappa, P.; Lilie, H. Protein disulfide isomerase isomerizes non-native disulfide bonds in human proinsulin independent of its peptide-binding activity (2011), Protein Sci., 20, 588-596.
[Soares Moretti 2017] Soares Moretti, A.I.; Martins Laurindo, F.R. Protein disulfide isomerases Redox connections in and out of the endoplasmic reticulum (2017), Arch. Biochem. Biophys., 617, 106-119 .
[Kimura 2015] Kimura, S.; Higashino, Y.; Kitao, Y.; Masuda, T.; Urade, R. Expression and characterization of protein disulfide isomerase family proteins in bread wheat (2015), BMC Plant Biol., 15, 73 .
[Cao 2014] Cao, X.; Hong, Y.; Zhang, M.; Han, Y.; Wu, M.; Wang, X.; Guo, X.; Li, C.; Lu, K.; Li, H.; Fu, Z.; Lin, J. Cloning, expression and characterization of protein disulfide isomerase of Schistosoma japonicum (2014), Exp. Parasitol., 146, 43-51 .
[Perri 2015] Perri, E.R.; Thomas, C.J.; Parakh, S.; Spencer, D.M.; Atkin, J.D. The unfolded protein response and the role of protein disulfide isomerase in neurodegeneration (2015), Front. Cell Dev. Biol., 3, 80 .
[Yuen 2017] Yuen, C.Y.L.; Wang, P.; Kang, B.H.; Matsumoto, K.; Christopher, D.A. A non-classical member of the protein disulfide isomerase family, PDI7 of Arabidopsis thaliana, localizes to the cis-Golgi and endoplasmic reticulum membranes (2017), Plant Cell Physiol., 58, 1103-1117 .
[Furlong 2019] Furlong, E.J.; Kurth, F.; Premkumar, L.; Whitten, A.E.; Martin, J.L. Engineered variants provide new insight into the structural properties important for activity of the highly dynamic, trimeric protein disulfide isomerase ScsC from Proteus mirabilis (2019), Acta Crystallogr. Sect. D, 75, 296-307.